eEF1B complex (eEF1B complex [cytosol])
Signalling relations curated in SPIKE. Organism: Homo sapiens.
Generated from Reactome eEF1B_complex__cytosol_1

Complex with members: EEF1B2, EEF1D, EEF1G